Possible Homo sapiens genes, matched automatically to the figure's text: CCR2, STAT3, CD4, SMAD3, STAT4, STAT1, BATF, BHLHE40, IFNG, RUNX3, TH, IRF1, NLRP3

Caption: The differentiation pathway, subtype heterogeneity, and phenotype plasticity of GM-CSF+ Th cells, plus a collection of related driving and suppressing factors, as well as associated diseases. Illustrated in the diagram the generation and functional specialization of GM-CSF⁺ Th cells, beginning in the lymph organs where naive CD4⁺ T cells differentiate into Th1, Th17, or “GM-CSF only” Th lineages, driven by distinct cytokine signals (e.g., IL-12, IL-6, IL-2). After entering circulation, these cells migrate to peripheral tissues where they exhibit significant plasticity. In the inflammatory tissue microenvironment, Th1 and Th17 cells can be induced to produce GM-CSF, becoming pathogenic GM-CSF⁺ Th1 and GM-CSF⁺ Th17 cells. A further shift can occur where GM-CSF⁺ Th17 cells also gain the ability to produce IFN-γ, creating a highly inflammatory hybrid phenotype. Shown the specific cytokines and transcription factors that promote (red arrows) or suppress (blue T-bars) these states, and the resulting pathogenic cell subtypes were linked to a spectrum of human inflammatory and autoimmune diseases, including multiple sclerosis, rheumatoid arthritis, and psoriasis. Created in BioRender. Meng, X. (2025) https://BioRender.com/o6m32us
Paper: GM-CSF+ Th: a central player in autoimmunity. Sha-Sha Fan, et al. Theranostics. 2025;15(18). PMC12486991, F2
Pathway figure: Differentiation pathway, subtype heterogeneity, and phenotype plasticity of GM-CSF+ Th cells, plus a collection of related driving and suppressing factors, as well as associated diseases
